Protoporphyrin-IX biosynthesis in Listeria monocytogenes serovar 1/2a (strain ATCC BAA-679 / EGD-e)

Class: Porphyrin-containing compound metabolism

Sub-pathway: 5-aminolevulinate from L-glutamyl-tRNA(Glu)
Step 1 of 2: Glutamyl-tRNA reductase, gene hemA (lmo1557), UniProt Q8Y6X4, EC 1.2.1.70
  (S)-4-amino-5-oxopentanoate + tRNA(Glu) + NADP(+) = L-glutamyl-tRNA(Glu) + NADPH + H(+) [RHEA:12344]
  Evidence for the pathway: by sequence model
Step 2 of 2: Glutamate-1-semialdehyde 2,1-aminomutase 1, gene hemL1 (lmo1553), UniProt Q8Y6X8, EC 5.4.3.8
  (S)-4-amino-5-oxopentanoate = 5-aminolevulinate [RHEA:14265]
  Cofactors: pyridoxal 5'-phosphate
  Location: Cytoplasm
  Evidence for the pathway: by sequence model
Step 2 of 2: Glutamate-1-semialdehyde 2,1-aminomutase 2, gene hemL2 (lmo1685), UniProt Q8Y6J9, EC 5.4.3.8
  (S)-4-amino-5-oxopentanoate = 5-aminolevulinate [RHEA:14265]
  Cofactors: pyridoxal 5'-phosphate
  Location: Cytoplasm
  Evidence for the pathway: by sequence model

Sub-pathway: coproporphyrinogen-III from 5-aminolevulinate
Step 2 of 4: Porphobilinogen deaminase, gene hemC (lmo1556), UniProt Q8Y6X5, EC 2.5.1.61
  4 porphobilinogen + H2O = hydroxymethylbilane + 4 NH4(+) [RHEA:13185]
  Cofactors: dipyrromethane
  Evidence for the pathway: by sequence model
Step 4 of 4: Uroporphyrinogen decarboxylase, gene hemE (lmo2212), UniProt Q8Y564, EC 4.1.1.37
  uroporphyrinogen III + 4 H(+) = coproporphyrinogen III + 4 CO2 [RHEA:19865]
  Location: Cytoplasm
  Evidence for the pathway: by sequence model
